Signalling family: Growth factor: FGF family
Organism: Homo sapiens
Source: ICELLNET v2

Ligand -> receptor pairs (+ joins subunits):
1. FGF2 -> FGFR1+TGFBR3 (PMID 24216509)
2. NCAM1 -> FGFR1 (PMID 18593816)
3. FGF1 -> FGFR1 (PMID 25772309)
4. FGF10 -> FGFR1 (PMID 25772309)
5. FGF16 -> FGFR1 (PMID 25772309)
6. FGF17 -> FGFR1 (PMID 25772309)
7. FGF18 -> FGFR1 (PMID 25772309)
8. FGF19 -> FGFR1 (PMID 25772309)
9. FGF2 -> FGFR1 (PMID 25772309)
10. FGF20 -> FGFR1 (PMID 25772309)
11. FGF21 -> FGFR1 (PMID 25772309)
12. FGF23 -> FGFR1 (PMID 25772309)
13. FGF3 -> FGFR1 (PMID 25772309)
14. FGF4 -> FGFR1 (PMID 25772309)
15. FGF5 -> FGFR1 (PMID 25772309)
16. FGF6 -> FGFR1 (PMID 25772309)
17. FGF8 -> FGFR1 (PMID 25772309)
18. FGF9 -> FGFR1 (PMID 25772309)
19. FGF1 -> FGFR2 (PMID 25772309)
20. FGF10 -> FGFR2 (PMID 25772309)
21. FGF16 -> FGFR2 (PMID 25772309)
22. FGF17 -> FGFR2 (PMID 25772309)
23. FGF18 -> FGFR2 (PMID 25772309)
24. FGF19 -> FGFR2 (PMID 25772309)
25. FGF2 -> FGFR2 (PMID 25772309)
26. FGF20 -> FGFR2 (PMID 25772309)
27. FGF22 -> FGFR2 (PMID 25772309)
28. FGF3 -> FGFR2 (PMID 25772309)
29. FGF4 -> FGFR2 (PMID 25772309)
30. FGF5 -> FGFR2 (PMID 25772309)
31. FGF6 -> FGFR2 (PMID 25772309)
32. FGF7 -> FGFR2 (PMID 25772309)
33. FGF8 -> FGFR2 (PMID 25772309)
34. FGF9 -> FGFR2 (PMID 25772309)
35. BGN -> FGFR3 (PMID 25260943)
36. FGF1 -> FGFR3 (PMID 25772309)
37. FGF16 -> FGFR3 (PMID 25772309)
38. FGF17 -> FGFR3 (PMID 25772309)
39. FGF18 -> FGFR3 (PMID 25772309)
40. FGF19 -> FGFR3 (PMID 25772309)
41. FGF2 -> FGFR3 (PMID 25772309)
42. FGF20 -> FGFR3 (PMID 25772309)
43. FGF21 -> FGFR3 (PMID 25772309)
44. FGF23 -> FGFR3 (PMID 25772309)
45. FGF4 -> FGFR3 (PMID 25772309)
46. FGF5 -> FGFR3 (PMID 25772309)
47. FGF6 -> FGFR3 (PMID 25772309)
48. FGF8 -> FGFR3 (PMID 25772309)
49. FGF9 -> FGFR3 (PMID 25772309)
50. IL1RAPL2 -> FGFR3 (PMID 32822567)
51. FGF1 -> FGFR4 (PMID 25772309)
52. FGF16 -> FGFR4 (PMID 25772309)
53. FGF17 -> FGFR4 (PMID 25772309)
54. FGF18 -> FGFR4 (PMID 25772309)
55. FGF19 -> FGFR4 (PMID 25772309)
56. FGF2 -> FGFR4 (PMID 25772309)
57. FGF20 -> FGFR4 (PMID 25772309)
58. FGF23 -> FGFR4 (PMID 25772309)
59. FGF4 -> FGFR4 (PMID 25772309)
60. FGF5 -> FGFR4 (PMID 25772309)
61. FGF6 -> FGFR4 (PMID 25772309)
62. FGF8 -> FGFR4 (PMID 25772309)
63. FGF9 -> FGFR4 (PMID 25772309)
64. SDC2 -> FGFR4 (PMID 35922511)
65. TGFBR3 -> FGFR4 (PMID 35922511)
66. FGF22 -> FGFRL1 (PMID 19920134)
67. FGF8 -> FGFRL1 (PMID 19920134)
68. FGF3 -> FGFRL1 (PMID 19920134)
69. FGF4 -> FGFRL1 (PMID 19920134)
70. HGF -> NRP1 (PMID 15695515)
71. FGF1 -> NRP1 (PMID 15695515)
72. FGF2 -> NRP1 (PMID 15695515)
73. FGF4 -> NRP1 (PMID 15695515)
74. FGF7 -> NRP1 (PMID 15695515)
75. FGFR1 -> NRP1 (PMID 15695515)

Ligand-side genes: BGN (Biglycan); FGF1 (Fibroblast growth factor 1); FGF10 (Fibroblast growth factor 10); FGF16 (Fibroblast growth factor 16); FGF17 (Fibroblast growth factor 17); FGF18 (Fibroblast growth factor 18); FGF19 (Fibroblast growth factor 19); FGF2 (Fibroblast growth factor 2); FGF20 (Fibroblast growth factor 20); FGF21 (Fibroblast growth factor 21); FGF22 (Fibroblast growth factor 22); FGF23 (Fibroblast growth factor 23); FGF3 (Fibroblast growth factor 3); FGF4 (Fibroblast growth factor 4); FGF5 (Fibroblast growth factor 5); FGF6 (Fibroblast growth factor 6); FGF7 (Fibroblast growth factor 7); FGF8 (Fibroblast growth factor 8); FGF9 (Fibroblast growth factor 9); FGFR1 (Fibroblast growth factor receptor 1); HGF (Hepatocyte growth factor); IL1RAPL2 (X-linked interleukin-1 receptor accessory protein-like 2); NCAM1 (Neural cell adhesion molecule 1); SDC2 (Syndecan-2); TGFBR3 (Transforming growth factor beta receptor type 3)
Receptor genes: FGFR1 (Fibroblast growth factor receptor 1); FGFR2 (Fibroblast growth factor receptor 2); FGFR3 (Fibroblast growth factor receptor 3); FGFR4 (Fibroblast growth factor receptor 4); FGFRL1 (Fibroblast growth factor receptor-like 1); NRP1 (Neuropilin-1); TGFBR3 (Transforming growth factor beta receptor type 3)